Pathway figure: Adenosine A1 Receptors Promote Vasa Vasorum Endothelial Cell Barrier Integrity via Gi and Akt-Dependent Actin Cytoskeleton Remodeling
Paper: Adenosine A1 Receptors Promote Vasa Vasorum Endothelial Cell Barrier Integrity via Gi and Akt-Dependent Actin Cytoskeleton Remodeling. Nagavedi Siddaramappa Umapathy, et al. PLoS One. 2013;8(4):e59733. PMC3628712, F11
Possible Homo sapiens genes, matched automatically to the figure's text: GNAO1, GNAI1, GNAI2, GNAI3, GNAT1, GNAT2, GNAT3, GNAZ, AKT1, AKT2, AKT3, PIK3CA, PIK3CB, PIK3CD, PIK3CG, PIK3R3, PIK3R4, PIK3R5, PIK3R6, PIK3R1, PIK3R2, ACTA1, ACTA2, ACTB, ACTC1, ACTG1, ACTG2

Caption: . Schematic representation of the proposed signaling pathway of adenosine-induced enhancement of barrier function in VVEC.
